Role and mechanism played by Irisin in myocardial infarction
Irisin, the Myokine: Guardian and Mediator in Cardiovascular System. Tian Lan, et al. Endocrinol Diabetes Metab. 2025 Nov;8(6). PMC12628017, F5

The role and mechanism played by Irisin in myocardial infarction. The role of Irisin in myocardial infarction is mediated through several distinct mechanisms. First, Irisin suppresses the expression of ALCAT1 factor by activating the Akt signalling pathway, thereby mitigating protein degradation and cellular apoptosis. Second, Irisin activates the Nrf2/HO‐1 pathway, leading to reduced ferroptosis and attenuated mitochondrial damage. Additionally, Irisin enhances mitochondrial autophagy through the activation of the PINK1/Parkin‐LC3/P62 pathway. Finally, Irisin promotes angiogenesis by increasing the number of mesenchymal stem cells (MSCs) and phosphorylating ERK. The figure was created using Figdraw

Possible Homo sapiens genes, matched automatically to the figure's text: AKT1, AKT2, AKT3, FNDC5, HMOX1, NFE2L2, DNAL1, GTF2H1, SQSTM1, KHDRBS1, NUP62, DCTN4, MSC, EPHB2, MAPK1, MAPK3
